The genetic basis of pigmentation differences within and between Drosophila species
The genetic basis of pigmentation differences within and between Drosophila species. Jonathan Massey, et al. Curr Top Dev Biol. ;119:27-61. PMC5002358, Figure 1

A simplified version of the biochemical pathway controlling pigment biosynthesis in insects is shown with regulators controlling expression of individual pigment synthesis genes in at least one Drosophila species overlaid. Genes colored red are part of the pigment biosynthesis pathway; metabolites are colored gray; and gray arrows indicate chemical reactions during pigmentation synthesis. Genes colored in blue are part of the regulatory network that directly (solid arrows) or indirectly (broken arrows) modulate enzyme expression during pigmentation development in Drosophila. Pointed and blunt arrows indicate positive and negative regulatory interactions, respectively. The pigment biosynthesis pathway is conserved among all Drosophila, but the regulatory relationships shown often function in only a subset of Drosophila species (; ).

Text mining of the figure suggests these Drosophila melanogaster genes: Dark, en, wg, Abd-B, Pale, Ddc
